MNXR153219: steroyl-CoA,hydrogen-donor:oxygen oxidoreductase

Reaction: octadecanoyl-CoA (MNXM1104352) + 2 Ferrocytochrome b5 (MNXM726616) + O2 (MNXM735438) = (9Z)-octadecenoyl-CoA (MNXM1364155) + 2 Ferricytochrome b5 (MNXM726598) + 2 H2O (WATER)
Not balanced or not checked.
Compounds:
- octadecanoyl-CoA (MNXM1104352; chebi:57394), C39H66N7O17P3S, charge -4, SMILES CCCCCCCCCCCCCCCCCC(=O)SCCNC(=O)CCNC(=O)[C@H](O)C(C)(C)COP(=O)([O-])OP(=O)([O-])OC[C@H]1O[C@@H](N2C=NC3=C2N=CN=C3N)[C@H](O)[C@@H]1OP(=O)([O-])[O-]
- Ferrocytochrome b5 (MNXM726616; keggC:C00999)
- O2 (MNXM735438; chebi:15379), O2, charge 0, SMILES O=O
- (9Z)-octadecenoyl-CoA (MNXM1364155; chebi:57387), C39H64N7O17P3S, charge -4, SMILES CCCCCCCC/C=C\CCCCCCCC(=O)SCCNC(=O)CCNC(=O)[C@H](O)C(C)(C)COP(=O)([O-])OP(=O)([O-])OC[C@H]1O[C@@H](N2C=NC3=C2N=CN=C3N)[C@H](O)[C@@H]1OP(=O)([O-])[O-]
- Ferricytochrome b5 (MNXM726598; keggC:C00996)
- H2O (WATER; mnx:WATER), H2O, charge 0, SMILES [H]O[H]
EC numbers: 1.14.19.1 (stearoyl-CoA 9-desaturase)

The same reaction in each source database:
- KEGG R02222 (steroyl-CoA,hydrogen-donor:oxygen oxidoreductase): Stearoyl-CoA + 2 Ferrocytochrome b5 + Oxygen + 2 H+ <=> Oleoyl-CoA + 2 Ferricytochrome b5 + 2 H2O
